# RIMS1
Organism: Homo sapiens
Protein name: Regulating synaptic membrane exocytosis protein 1

Receptors in cell-cell communication lists:
1. CACNA1C (Voltage-dependent L-type calcium channel subunit alpha-1C): listed by Baccin 2019 (via LIANA), CellTalkDB, EMBRACE (via LIANA), LIANA consensus, LRdb, OmniPath ligrecextra, Ramilowski 2015, iTALK; literature supported; PMID 11438519
2. SLC17A7 (Vesicular glutamate transporter 1): listed by CellTalkDB, EMBRACE (via LIANA), LIANA consensus, LRdb, OmniPath ligrecextra, Ramilowski 2015, iTALK; putative; PMID 32196115
3. SLC18A2 (Synaptic vesicular amine transporter): listed by CellTalkDB, EMBRACE (via LIANA), LIANA consensus, LRdb, OmniPath ligrecextra, Ramilowski 2015, iTALK; putative; PMID 32196115
4. SLC18A3 (Vesicular acetylcholine transporter): listed by CellTalkDB, EMBRACE (via LIANA), LIANA consensus, LRdb, OmniPath ligrecextra, Ramilowski 2015, iTALK; putative; PMID 32196115